Internalization routes influence signaling output
Endocytosis and spatial restriction of cell signaling. Andrea Disanza, et al. Mol Oncol. 2009 Aug;3(4):280-296. PMC5527950, F2

The internalization routes influence signaling output. (A) CME promotes sustained signaling, while NCE target cargos to degradation. EGFR and TGF‐β receptors enter cells either via CME or raft‐dependent, NCE pathways. EGFR and TGF‐β entering through CME are efficiently recycled. This trafficking route is coupled to sustained and spatially restricted signaling. Raft‐mediated internalization mainly targets these receptors to degradation leading to signal attenuation (Le Roy and Wrana, 2005). Ubiquitination of the receptors mediated by the E3 ligases Smad7 (Di Guglielmo et al., 2003) or CBL (Sorkin and Goh, 2009) for TGF‐β and EGFR, respectively preferentially direct these cargos toward degradative pathways, indicating that this posttranslational modification might be critical to determine receptor fate and signaling outcome, albeit the underlying molecular mechanisms responsible for this routing are ill‐defined. The cycle of internalization and recycling associated to CME is thought to be essential to spatially restrict signaling leading to directional migration and chemotaxis. (B) NCE promotes signal activation, while CME signal attenuation. The Wnt family of secreted ligands binds to the seven transmembrane‐spanning receptors of the Frizzled‐type and to the Low Density Receptor‐related protein (LRPs) (Kikuchi et al., 2007). Among Wnt ligands, Wnt3a can bind to its co‐receptor LRP6, promoting its raft‐mediated internalization and signaling. In the presence of Wnt3a, LRP6 is phosphorylated and internalized into a raft‐dependent, caveolin‐positive vesicular compartment, where it can stabilize β‐catenin and transduce the signal. Phosphorylation does not require the trafficking of the receptor to the caveolin‐1 positive compartment (where its kinase, CK1 g, is found) (Yamamoto et al., 2008). Conversely, signal transduction (i.e., β‐catenin stabilization) requires both phosphorylation and endocytosis, suggesting that endosomes may become critical signaling platform. LRP6 can also bind a Wnt3a antagonist, Dickkopf (Dkk), which diverts it from the caveolin to the Clathrin pathway, preventing the encounter of the receptor with its kinase, its phosphorylation and β‐catenin stabilization.

Possible Homo sapiens genes, matched automatically to the figure's text: CTNNB1, LRP6, WNT3A, EGFR
